Kinetic measurements of one enzymatic reaction
Avena sativa: avenacosidase (EC 3.2.1.188), P60A (Q38786), P60B (Q9ZP27). Source: The stromacentre in Avena plastids: an aggregation of beta-glucosidase responsible for the activation of oat-leaf saponins (PMID 24226684).
  forward direction; tissue leaf; rate law Michaelis-Menten; pH 7, 30 °C; Km(Avenacoside) 1.2e-05 M, concentration(Avenacoside) 8e-06 to 5.4e-05 M, concentration(unknown compound) 5e-05 to 0.0001 mg/ml

Reaction: H2O + Avenacoside <-> D-Glucose + 26-Desgluco-avenacoside (SABIO-RK)